tag
Metabolism Regulation Maps. Organism: Homo sapiens.

Reactions and influences:
1. 2xPKA-C:2xPKA-R + cAMP => 2xPKA-C:2xPKA-R:cAMP
2. 2xPKA-C:2xPKA-R:cAMP => cAMP:2xPKA-R + PKA-C
3. HSL => HSL {phosphorylated} (stimulated by PKG1:cGMP; catalysed by PKA-C)
4. PLIN1:HSL => PLIN1 {phosphorylated}:HSL (catalysed by PKA-C; stimulated by PKG1:cGMP)
5. triacylglycerol => fatty acids + glycerol (stimulated by HSL {phosphorylated})
6. PLIN1 {phosphorylated}:HSL => PLIN1 {phosphorylated} + HSL
7. PKG1 + cGMP => PKG1:cGMP

Genes: PRKG1, PRKACA, PRKACB, PRKACG, PRKAR1A, PRKAR1B, PRKAR2A, PRKAR2B, PLIN1, LIPE

Small molecules and drugs: cGMP, cAMP, triacylglycerol, glycerol, fatty acids